3,4-dihydroxyphenyl-beta-hydroxypropionyl-coa (cpd16655) in ModelSEED biochemistry

formula C30H41N7O20P3S, charge -3, mass 944.0

Formed in:
- H2O + H+ + Caffeoyl-CoA <=> 3,4-dihydroxyphenyl-beta-hydroxypropionyl-coa (rxn12241)
Consumed in:
- 3,4-dihydroxyphenyl-beta-hydroxypropionyl-coa <=> Acetyl-CoA + Protocatechuatealdehyde (rxn12240)